Causal activity model. Organism: Homo sapiens.

1. G protein-coupled photoreceptor activity, enabled by OPN3 [PMID 36869204]
   input: GNAI1 [PMID 36869204]
   occurs in: plasma membrane (part of keratinocyte) [PMID 30168605]
   part of: adenylate cyclase-inhibiting G protein-coupled receptor signaling pathway (part of response to blue light (part of keratinocyte differentiation)) [PMID 36869204]
   small-molecule activator (+): all-trans-retinal
   directly positively regulates (+) step 2 (GNAI1 G protein activity) [PMID 31097585]

2. G protein activity, enabled by GNAI1 [PMID 33762731]
   occurs in: cytoplasmic side of plasma membrane [PMID 17635935]
   part of: adenylate cyclase-inhibiting G protein-coupled receptor signaling pathway [PMID 34239069]
   directly negatively regulates (-) step 3 (ADCY6 adenylate cyclase activity) [PMID 33762731]

3. adenylate cyclase activity, enabled by ADCY6 [PMID 17916776, PMID 23842570]
   output: 3',5'-cyclic AMP [PMID 17916776, PMID 23842570]
   part of: adenylate cyclase-activating G protein-coupled receptor signaling pathway [PMID 17110384]

Gene products: ADCY6, GNAI1, OPN3

Model: Blue light signaling mediated by OPN3 photoreceptor via G-alpha-i (inhibitory)_Keratinocyte differenciation (Human)